Organism: Mus musculus
Source: miRTarBase
Content: experimentally tested microRNA to target interactions; genes are those of the organism named

Repressed targets with strong evidence (5):
- Bcl2l11 (BCL2 like 11): Immunofluorescence, Immunohistochemistry, In situ hybridization, Luciferase reporter assay, Western blot (site GAUGAAUU----UUGACAGGGUA, ACACGGAUGCGCAGCUUCAGCCCAGGGUA); PMID 21546576
- Chl1 (cell adhesion molecule L1-like): Luciferase reporter assay, Western blotting, qRT-PCR, Immunohistochemistry (IHC), Immunofluorescence, Flow cytometry (site CUAAUGAUCGCUAUCACAGGGUG); PMID 38841745
- Hdac4 (histone deacetylase 4): Luciferase reporter assay, qRT-PCR, Western blot (site AAUUUGGUGGCAUUUACAGGGUA.); PMID 20118242
- Klf4 (Kruppel-like transcription factor 4 (gut)): Luciferase reporter assay, Microarray, qRT-PCR, Western blot; PMID 24204315
- Rho (rhodopsin): Luciferase reporter assay; PMID 25425000

Weak evidence from HITS-CLIP, PMID 19536157 (1):
Rhbdl3

Weak evidence from HITS-CLIP, PMID 21258322 (179):
2010315B03Rik, 4930519G04Rik, 6030458C11Rik, 9330159F19Rik, Acer1, Aco1, Adra2b, Agl, Ajuba, Akap8, Aqp7, B4galnt2, Bach2, Bloc1s3, C5ar2, Ca8, Ca9, Cbfa2t2, Cbln3, Ccdc127, Ccl9, Cdk7, Cenpl, Cep97, Cercam,
Cflar, Cmklr1, Cracr2b, Csrnp3, Cyb5d2, Cybrd1, Dars2, Dclre1c, Ddhd2, Ddx19b, Decr2, Dhrs7b, Dhx37, Disp3, Dnajc1, Dnase2a, Dqx1, Dusp3, Ecm2, Efr3b, Elmo2, Eno2, Epb42, Ercc6, Exosc4,
Fam219b, Fam227a, Fnip2, Foxl1, Gaa, Gdpgp1, Gfpt1, Gls, Gm4925, Gmeb1, Gng2, Gnl3l, Gpr68, Ifnar1, Ift56, Il1rl1, Irak2, Isg20l2, Iws1, Kcnk6, Kif24, Klhl41, Knop1, Lats1, Lpp,
Lrrc58, Lrrn4cl, Man2a2, Mbd4, Mcc, Mcm5, Mdc1, Med18, Mfap1a, Mfn1, Mfsd11, Mga, Miso1, Mmp25, Mroh1, Ncan, Nip7, Nkiras1, Nrcam, Nufip2, Ocln, Ogfod1, Ooep, Osbpl8, Oscp1,
P2ry4, Pafah1b2, Parp11, Paxip1, Pex13, Plek, Pnpla3, Ppih, Prdx1, Psmb11, Ptk6, Ptpn2, Pycr1, Rab11b, Rab11fip5, Rac2, Rad1, Ramp1, Ranbp3l, Rbak, Rbm11, Rbm34, Rbm8a, Rfxank, Ripor2,
Rmi2, Rnd1, Samd8, Senp5, Sgms2, Shroom1, Siglece, Siral2, Slc15a1, Slc2a4, Slc35e1, Slc35e2, Slc8b1, Smad9, Smco1, Smtnl2, Sox7, Spib, Stom, Ston2, Syt15, Tbc1d24, Tbl1xr1, Tcf25, Tex9,
Tfam, Tigd3, Tmem263, Tox4, Tpgs2, Trim27, Trmt10a, Ttc23, Ttyh1, Ube2j2, Ube2v2, Usp45, Utp15, Vamp3, Vsig10, Wipf2, Xkrx, Xrcc2, Zbtb6, Zbtb8a, Zdhhc3, Zfp113, Zfp317, Zfp345, Zfp354a,
Zfp446, Zfp799, Zmat3, Zyg11b

Weak evidence from HITS-CLIP, PMID 23142080 (1):
- Prf1 (perforin 1 (pore forming protein))

Weak evidence from HITS-CLIP, PMID 23597149 (9):
Cd93, Polr1b, Timmdc1, Ppm1k, Slc25a42, Pde4c, Zbtb44, Gjc3, Sc5d

Weak evidence from HITS-CLIP, PMID 25083871 (30):
- Nosip (nitric oxide synthase interacting protein)
- Iffo2 (intermediate filament family orphan 2)
- Tnfrsf10b (tumor necrosis factor receptor superfamily, member 10b)
- Slc6a20b (solute carrier family 6 (neurotransmitter transporter), member 20B)
- Mdga2 (MAM domain containing glycosylphosphatidylinositol anchor 2)
- Zfp780b (zinc finger protein 780B)
- Lyrm9 (LYR motif containing 9)
- Hook3 (hook microtubule tethering protein 3)
- Gal3st3 (galactose-3-O-sulfotransferase 3)
- Bpnt1 (3'(2'), 5'-bisphosphate nucleotidase 1)
- Tstd2 (thiosulfate sulfurtransferase (rhodanese)-like domain containing 2)
- Ppara (peroxisome proliferator activated receptor alpha)
- Nsl1 (NSL1, MIS12 kinetochore complex component)
- Arhgap19 (Rho GTPase activating protein 19)
- Stam (signal transducing adaptor molecule (SH3 domain and ITAM motif) 1)
- Mtf1 (metal response element binding transcription factor 1)
- Mzt1 (mitotic spindle organizing protein 1)
- Mmachc (methylmalonic aciduria cblC type, with homocystinuria)
- Pgpep1 (pyroglutamyl-peptidase I)
- Crkl (Crk like proto-oncogene, adaptor protein)
- Fadd (Fas associated via death domain)
- Zbtb8b (zinc finger and BTB domain containing 8b)
- Hapln4 (hyaluronan and proteoglycan link protein 4)
- Kif3a (kinesin family member 3A)
- Mboat1 (membrane bound O-acyltransferase domain containing 1)
- Suv39h2 (suppressor of variegation 3-9 2)
- Tube1 (tubulin, epsilon 1)
- Mrpl35 (mitochondrial ribosomal protein L35)
- Cts8 (cathepsin 8)
- Cdk8 (cyclin dependent kinase 8)

microRNA: mmu-miR-10a-5p
